SNR81 (SGD:S000081375)
Organism: Saccharomyces cerevisiae S288C
Type: Gene Ontology causal activity model

Annotated activities:
- SNR81 acts in rRNA pseudouridine synthesis [PMID 15306656]
- SNR81 acts in snRNA pseudouridine synthesis [PMID 15962000]
- SNR81 has rRNA pseudouridylation guide activity [PMID 15306656]
- SNR81 has snRNA pseudouridylation guide activity [PMID 15962000]
Other statements:
- SNR81 (located in nucleolus) [PMID 15306656]
- SNR81 (part of box H/ACA snoRNP complex) [PMID 15306656]